naphthyl sulfate
Homo sapiens, Comparative Toxicogenomics Database, MeSH C029092

Interactions in context:
- naphthyl sulfate inhibits the reaction [SLC22A11 protein affects the transport of estrone sulfate] (PMID 10660625)
